A mathematical model
Converted automatically from a diagram. The converter did not recognize some arrows, so a reaction below may stand for an inhibition or another kind of link.


Species
- Alox12: symbol species_0; initial 0; GeneID 11684
- Ggt1: symbol species_1; initial 0; GeneID 14598
- Ggt5: symbol species_2; initial 0; GeneID 23887
- 6-trans-12-epi-delta-LTB4: symbol species_3; initial 0
- aa802: symbol species_4; initial 0
- 15-epi-LXA4: symbol species_5; initial 0
- 13,14-dihydro-
15-oxo-LXA4: symbol species_6; initial 0
- 5-LOX: symbol species_7; initial 0; UniProt P48999 Alox5. AKA Arachidonate 5-lipoxygenase, also known as ALOX5, 5-lipoxygenase, 5-LOX, or 5-LO [https://en.wikipedia.org/wiki/Arachidonate_5-lipoxygenase]
- 5-HpETE: symbol species_8; initial 0
- LXA4: symbol species_9; initial 0
- 12-epi-LTB4: symbol species_10; initial 0
- EXC4: symbol species_11; initial 0
- ffd22: symbol species_12; initial 0
- Acox2: symbol species_13; initial 0; GeneID 93732
- Cyp4a10: symbol species_14; initial 0; GeneID 13117
- 15-epi-LXB4: symbol species_15; initial 0
- TRPV1: symbol species_16; initial 0; UniProt Q704Y3 Trpv1. AKA The transient receptor potential cation channel subfamily V member 1 (TrpV1), also known as the capsaicin receptor and the vanilloid receptor 1 [https://en.wikipedia.org/wiki/TRPV1]
- Alox5: symbol species_17; initial 0; GeneID 11689
- Cyp4f18: symbol species_18; initial 0; GeneID 72054
- Dpep1: symbol species_19; initial 0; GeneID 13479
- Cyp4a12b: symbol species_20; initial 0; GeneID 13118
- 11-trans-LTD4: symbol species_21; initial 0
- Arachidonic acid: symbol species_22; initial 0
- d6505: symbol species_23; initial 0
- 12(R)-LOX: symbol species_24; initial 0; UniProt P39655 Alox12
- 12-LOX: symbol species_25; initial 0; UniProt P39655 Alox12
- LTA4: symbol species_26; initial 0
- 12-oxo-LTB4: symbol species_27; initial 0
- Hpgd: symbol species_28; initial 0; GeneID 15446
- TXA3: symbol species_29; initial 0
- 15-oxoETE: symbol species_30; initial 0
- 20-carboxy-LTB4: symbol species_31; initial 0
- abff6: symbol species_32; initial 0
- 12(R)-LOX: symbol species_33; initial 0; UniProt P39655 Alox12
- BLT2: symbol species_34; initial 0; UniProt Q9JJL9 Ltb4r2. AKA Leukotriene B4 receptor 2, also known as BLT2, BLT2 receptor, and BLTR2 [https://en.wikipedia.org/wiki/Leukotriene_B4_receptor_2]
- d168a: symbol species_35; initial 0
- 8-HpETE: symbol species_36; initial 0
- Cyp4f14: symbol species_37; initial 0; GeneID 64385
- Ptgr1: symbol species_38; initial 0; GeneID 67103. AKA Ltb4dh
- ALX: symbol species_39; initial 0; UniProt O88536 Fpr2. AKA N-formyl peptide receptor 2 (FPR2), because of its interaction with lipoxin A4, FPR2 is also commonly named the ALX/FPR2 or just ALX receptor. [https://en.wikipedia.org/wiki/Formyl_peptide_receptor_2]
- Acaa1a: symbol species_40; initial 0; GeneID 113868
- d748a: symbol species_41; initial 0
- 12-LOX: symbol species_42; initial 0; UniProt P39655 Alox12
- 12-HEDH: symbol species_43; initial 0
- Dpep2: symbol species_44; initial 0; GeneID 319446
- CYSLT2: symbol species_45; initial 0; UniProt Q920A1 Cysltr2. AKA Cysteinyl leukotriene receptor 2, also termed CYSLTR [https://en.wikipedia.org/wiki/Cysteinyl_leukotriene_receptor_2]
- GGT: symbol species_46; initial 0; EC 2.3.2.2
- bf4f4: symbol species_47; initial 0
- Ptgr2: symbol species_48; initial 0; GeneID 77219. AKA Zadh1
- a57d5: symbol species_49; initial 0
- 12/15-LOX: symbol species_50; initial 0; UniProt P39654 Alox15. Alox15 (also termed leukocyte-type 12-Lox, 12-Lox-l, and 12/15-Lox) [https://en.wikipedia.org/wiki/Lipoxygenase#Mouse_lipoxygenases]
- fe1f1: symbol species_51; initial 0
- Lta4h: symbol species_52; initial 0; GeneID 16993
- 12/15-LOX: symbol species_53; initial 0; UniProt P39654 Alox15. Alox15 (also termed leukocyte-type 12-Lox, 12-Lox-l, and 12/15-Lox) [https://en.wikipedia.org/wiki/Lipoxygenase#Mouse_lipoxygenases]
- 15-oxo-LXA4: symbol species_54; initial 0
- c69a1: symbol species_55; initial 0
- 20-hydroxy-LTB4: symbol species_56; initial 0
- LTB4: symbol species_57; initial 0
- 12-oxoETE: symbol species_58; initial 0
- PPAR alpha: symbol species_59; initial 0; UniProt P23204 Ppara. AKA Peroxisome proliferator-activated receptor alpha
- Ptgr1: symbol species_60; initial 0; GeneID 67103. AKA Ltb4dh
- 12-LOX: symbol species_61; initial 0; UniProt P39655 Alox12
- 5,12 DiHETE: symbol species_62; initial 0
- fc05c: symbol species_63; initial 0
- Ltc4s: symbol species_64; initial 0; GeneID 17001
- 18-carboxy-
dinor-LTB4: symbol species_65; initial 0
- 15-HETE: symbol species_66; initial 0. "Various cell types metabolize arachidonic acid to 15(S)-hydroperoxyeicosatetraenoic acid (15(S)-HpETE). This initial hydroperoxide product is extremely short-lived in cells: if not otherwise metabolized, it is rapidly reduced to 15(S)-HETE." [https://en.wikipedia.org/wiki/15-Hydroxyeicosatetraenoic_acid]
- PPAR beta: symbol species_67; initial 0; UniProt P35396 Ppard. AKA Peroxisome proliferator-activated receptor beta or delta (PPAR-β or PPAR-δ) [https://en.wikipedia.org/wiki/Peroxisome_proliferator-activated_receptor_delta]
- HXA3: symbol species_68; initial 0
- EXE4: symbol species_69; initial 0
- cf678: symbol species_70; initial 0
- 15-LOX: symbol species_71; initial 0; UniProt P39654 Alox15. AKA ALOX15 (also termed arachidonate 15-lipoxygenase, 15-lipoxygenase-1, 15-LO-1, 15-LOX-1) [https://en.wikipedia.org/wiki/ALOX15]
- Alox15: symbol species_72; initial 0; GeneID 11687
- 6-trans-delta-LTB4: symbol species_73; initial 0
- TXB3: symbol species_74; initial 0
- Lta4h: symbol species_75; initial 0; GeneID 16993
- 15-HpETE: symbol species_76; initial 0. "Various cell types metabolize arachidonic acid to 15(S)-hydroperoxyeicosatetraenoic acid (15(S)-HpETE). This initial hydroperoxide product is extremely short-lived in cells: if not otherwise metabolized, it is rapidly reduced to 15(S)-HETE." [https://en.wikipedia.org/wiki/15-Hydroxyeicosatetraenoic_acid]
- a2f5a: symbol species_77; initial 0
- Ehhadh: symbol species_78; initial 0; GeneID 74147
- 11-trans-LTC4: symbol species_79; initial 0
- 11-trans-LTE4: symbol species_80; initial 0
- 12-HETE: symbol species_81; initial 0
- 12(R)-HpETE
: symbol species_82; initial 0
- 8/15-LOX: symbol species_83; initial 0; UniProt O35936 Alox8. Alox15b (also termed 8-lipoxygenase, 8-lox, and 15-lipoxygenase type II) [https://en.wikipedia.org/wiki/Lipoxygenase#Mouse_lipoxygenases]
- MBD: symbol species_84; initial 0; EC 3.4.13.19
- LTD4: symbol species_85; initial 0
- 5-oxoETE: symbol species_86; initial 0
- EXD4: symbol species_87; initial 0
- Ptgr2: symbol species_88; initial 0; GeneID 77219. AKA Zadh1
- HXB3: symbol species_89; initial 0
- HXEH: symbol species_90; initial 0
- LXA4: symbol species_91; initial 0
- 8-HETE: symbol species_92; initial 0
- LTC4: symbol species_93; initial 0
- 5,12-diHETE: symbol species_94; initial 0
- 5-HEDH: symbol species_95; initial 0
- 15-HETE: symbol species_96; initial 0. "Various cell types metabolize arachidonic acid to 15(S)-hydroperoxyeicosatetraenoic acid (15(S)-HpETE). This initial hydroperoxide product is extremely short-lived in cells: if not otherwise metabolized, it is rapidly reduced to 15(S)-HETE." [https://en.wikipedia.org/wiki/15-Hydroxyeicosatetraenoic_acid]
- 5-HETE: symbol species_97; initial 0
- Ltc4s: symbol species_98; initial 0; GeneID 17001
- CYSLT1: symbol species_99; initial 0; UniProt Q99JA4 Cysltr1. AKA Cysteinyl leukotriene receptor 1, also termed CYSLTR1 [https://en.wikipedia.org/wiki/Cysteinyl_leukotriene_receptor_1]
- 12-HpETE: symbol species_100; initial 0. AKA 12S-HpETE
- Cyp4a12a: symbol species_101; initial 0; GeneID 277753
- LXB4: symbol species_102; initial 0
- LXB4: symbol species_103; initial 0
- dee62: symbol species_104; initial 0
- 8/15-LOX: symbol species_105; initial 0; UniProt O35936 Alox8. Alox15b (also termed 8-lipoxygenase, 8-lox, and 15-lipoxygenase type II) [https://en.wikipedia.org/wiki/Lipoxygenase#Mouse_lipoxygenases]
- Acox1: symbol species_106; initial 0; GeneID 11430
- PPAR alpha: symbol species_107; initial 0; UniProt P23204 Ppara. AKA Peroxisome proliferator-activated receptor alpha
- 8/15-LOX: symbol species_108; initial 0; UniProt O35936 Alox8. Alox15b (also termed 8-lipoxygenase, 8-lox, and 15-lipoxygenase type II) [https://en.wikipedia.org/wiki/Lipoxygenase#Mouse_lipoxygenases]
- BLT1: symbol species_109; initial 0; UniProt O88855 Ltb4r. AKA Leukotriene B4 receptor 1[https://en.wikipedia.org/wiki/Leukotriene_B4_receptor_1]
- 12/15-LOX: symbol species_110; initial 0; UniProt P39654 Alox15. Alox15 (also termed leukocyte-type 12-Lox, 12-Lox-l, and 12/15-Lox) [https://en.wikipedia.org/wiki/Lipoxygenase#Mouse_lipoxygenases]
- LTE4: symbol species_111; initial 0
- TRPA1: symbol species_112; initial 0; UniProt Q8BLA8 Trpa1. AKA Transient receptor potential cation channel, subfamily A, member 1, also known as transient receptor potential ankyrin 1 or TRPA1 [https://en.wikipedia.org/wiki/TRPA1]
- Acox3: symbol species_113; initial 0; GeneID 80911

Reactions
1. id13eb13f9 (biochemical reaction): LTC4 => LTD4
   catalysts: ffd22, GGT
   PMID 26139350
2. id563b7bbe (biochemical reaction): 20-carboxy-LTB4 => 18-carboxy-
dinor-LTB4
   catalyst: fc05c
3. dd8e7: 15-HpETE => d6505
   PMID 26139350
4. id91379063 (biochemical reaction): 15-HETE (species_66) => 15-oxoETE
   catalyst: Hpgd
5. ide3e5e516 (biochemical reaction): LTA4 => LXB4 (species_102)
   catalyst: Alox12
6. ide7f5e341 (biochemical reaction): LTB4 => 12-oxo-LTB4
   catalyst: a57d5
7. idfa747c29 (biochemical reaction): LTD4 => 11-trans-LTD4
8. idb5ad163 (biochemical reaction): Arachidonic acid => 12-HpETE
   catalyst: Alox12
9. id60a10f67 (biochemical reaction): LXA4 (species_9) => EXC4
   catalyst: Ltc4s (species_98)
10. id6df8cba5 (biochemical reaction): LTA4 => 6-trans-12-epi-delta-LTB4
11. abf93 (biochemical reaction): 15-HETE (species_96) => 5,12-diHETE
   catalyst: 12-LOX (species_61)
   PMID 18761324
12. id2b9909b7 (biochemical reaction): HXA3 => TXA3
   catalyst: HXEH
13. id8ebf2e05 (biochemical reaction): LTA4 => 12-epi-LTB4
14. c37e8 (biochemical reaction): Arachidonic acid => 5-HETE
   catalyst: 5-LOX
   PMID 18761324
15. b46a8: 12(R)-HpETE
 => d6505
   PMID 26139350
16. id66ef89c (biochemical reaction): 15-oxo-LXA4 => 13,14-dihydro-
15-oxo-LXA4
   catalyst: a2f5a
17. e93ae (biochemical reaction): Arachidonic acid => LXA4 (species_9)
   catalyst: Alox5
18. idaf75c3f1 (biochemical reaction): 5-HpETE => 5-HETE
19. eb209: HXB3 => d748a
   PMID 26139350
20. f6161: c69a1 => ALX
   PMID 26139350
21. a3039 (biochemical reaction): 15-HETE (species_66) => 12(R)-HpETE

   catalyst: 12(R)-LOX (species_24)
   PMID 26139350
22. def83 (biochemical reaction): 15-HETE (species_66) => 12-HpETE
   catalyst: cf678
   PMID 26139350
23. id3c11ff27 (biochemical reaction): Arachidonic acid => HXA3
   catalyst: Alox12
24. b05bd: LTC4 => aa802
   PMID 26139350
25. cd374 (biochemical reaction): 15-HETE (species_66) => LTC4
   catalyst: Ltc4s (species_64)
   PMID 26139350
26. idf6f2da91 (biochemical reaction): 8-HpETE => 8-HETE
27. idd2b094e2 (biochemical reaction): Arachidonic acid => 8-HpETE
   catalyst: Alox15
28. id574fa6dc (biochemical reaction): Arachidonic acid => 15-HpETE
   catalyst: Alox15
29. e3f1b (biochemical reaction): 15-HETE (species_66) => 15-HpETE
   catalyst: d168a
   PMID 26139350
30. idb5cb741e (biochemical reaction): Arachidonic acid => 5-HpETE
   catalyst: Alox5
31. d5417 (biochemical reaction): 15-HETE (species_66) => c69a1
   PMID 26139350
32. f4813 (biochemical reaction): 12-HETE => 5,12 DiHETE
   catalyst: 5-LOX
   PMID 18761324
33. idd8814a8d: LTB4 => bf4f4
   PMID 26139350
34. idf5482975 (biochemical reaction): LXA4 (species_9) => 15-oxo-LXA4
   catalyst: Hpgd
35. id1d855663 (biochemical reaction): LTA4 => LTC4
   catalyst: Ltc4s (species_98)
36. da783: LTE4 => aa802
   PMID 26139350
37. id864a78a9 (biochemical reaction): LTD4 => LTE4
   catalysts: MBD, abff6
   PMID 26139350
38. iddea48c53 (biochemical reaction): EXC4 => EXD4
   catalyst: ffd22
39. ida31a02c1 (biochemical reaction): 5-HETE => 5-oxoETE
   catalyst: 5-HEDH
40. cf4eb (biochemical reaction): 15-HETE (species_96) => HXB3
   catalyst: dee62
   PMID 26139350
41. id4c5a7bd4 (biochemical reaction): LTA4 => LTB4
   catalyst: Lta4h (species_75)
42. f3b1b (biochemical reaction): 15-HETE (species_66) => 8-HpETE
   catalyst: 8/15-LOX (species_108)
   PMID 26139350
43. id2c29ded6 (biochemical reaction): EXD4 => EXE4
   catalyst: abff6
44. a16a8 (biochemical reaction): 15-HETE (species_66) => LTB4
   catalyst: Lta4h (species_52)
   PMID 26139350
45. id6d73c8fb (biochemical reaction): Arachidonic acid => LTA4
   catalyst: Alox5
46. aedad: HXA3 => d748a
   PMID 26139350
47. idaca85037 (biochemical reaction): 15-HpETE => 15-HETE (species_66)
48. id659425d4 (biochemical reaction): HXB3 => TXB3
   catalyst: HXEH
49. id892a210f (biochemical reaction): LTA4 => 6-trans-delta-LTB4
50. id7b2dd4d1 (biochemical reaction): LTB4 => 20-hydroxy-LTB4
   catalyst: fe1f1
51. cb763 (biochemical reaction): 15-HETE (species_66) => LXB4 (species_102)
   PMID 26139350
52. id56d09ef9 (biochemical reaction): 12-HETE => 12-oxoETE
   catalyst: 12-HEDH
53. idf9a1a190 (biochemical reaction): 15-HpETE => LXA4 (species_9)
   catalyst: Alox5
54. cb33a: 12-HpETE => d6505
   PMID 26139350
55. f0414 (biochemical reaction): Arachidonic acid => 15-HETE (species_96)
   catalyst: 15-LOX
   PMID 18761324
56. id9753c7b9 (biochemical reaction): Arachidonic acid => HXB3
   catalyst: Alox12
57. id5a284c22 (biochemical reaction): LTE4 => 11-trans-LTE4
58. id8f3c10bc (biochemical reaction): LTC4 => 11-trans-LTC4
59. idc569edaa (biochemical reaction): 12-HpETE => 12-HETE
60. b7ec9 (biochemical reaction): 15-HETE (species_96) => HXA3
   catalyst: dee62
   PMID 26139350
61. f7fd3: 8-HpETE => d6505
   PMID 26139350
62. idc6ee6af3 (biochemical reaction): 20-hydroxy-LTB4 => 20-carboxy-LTB4
63. bd7c3 (biochemical reaction): Arachidonic acid => 12-HETE
   catalysts: 15-LOX, 12-LOX (species_42)
   PMID 18761324

This is WP4348 (SBML model, repository egonw/lipidmaps-wp-curation).

Publication: PMID 20923771

This pathway is inspired by the Lipidmaps>Eicosanoids Pathway expended pathway display [https://lipidmaps.org/resources/pathways/vanted.php]. Eicosanoids are a large group of compounds metabolised from arachidonic acid (AA), either via cyclooxygenases (COX)[https://www.wikipathways.org/index.php/Pathway:WP4347], lipooxygenases(LOX)[https://www.wikipathways.org/index.php/Pathway:WP4348], or cytochrome P450 monooxygenases (CYP)[https://www.wikipathways.org/index.php/Pathway:WP4349]. This pathway visualises the second route, via LOX. Green and orange boxes represent receptors, where the orange colour depicts peroxisome-proliferator activating receptors (PPARs) potentially activated by the eicosanoids.
[STIMULATION:idd8814a8d] Invalid interaction type. [STIMULATION:b05bd] Invalid interaction type. [STIMULATION:b46a8] Invalid interaction type. [STIMULATION:eb209] Invalid interaction type. [STIMULATION:aedad] Invalid interaction type. [STIMULATION:da783] Invalid interaction type. [STIMULATION:dd8e7] Invalid interaction type. [STIMULATION:f6161] Invalid interaction type. [STIMULATION:f7fd3] Invalid interaction type. [STIMULATION:cb33a] Invalid interaction type. [-:-] Miriam data (PUBMED: 26139350) for a3039 already exists. Ignoring... [-:-] Miriam data (PUBMED: 26139350) for cf4eb already exists. Ignoring... [-:-] Miriam data (PUBMED: 26139350) for e3f1b already exists. Ignoring... [-:-] Miriam data (PUBMED: 26139350) for f3b1b already exists. Ignoring... [-:-] Miriam data (PUBMED: 18761324) for c37e8 already exists. Ignoring... [-:-] Miriam data (PUBMED: 18761324) for bd7c3 already exists. Ignoring... [-:-] Miriam data (PUBMED: 18761324) for bd7c3 already exists. Ignoring... [-:-] Miriam data (PUBMED: 18761324) for f4813 already exists. Ignoring... [-:-] Miriam data (PUBMED: 18761324) for abf93 already exists. Ignoring... [-:-] Miriam data (PUBMED: 18761324) for f0414 already exists. Ignoring... [-:-] Miriam data (PUBMED: 26139350) for a16a8 already exists. Ignoring... [-:-] Miriam data (PUBMED: 26139350) for b7ec9 already exists. Ignoring... [-:-] Miriam data (PUBMED: 26139350) for cd374 already exists. Ignoring... [-:-] Miriam data (PUBMED: 26139350) for def83 already exists. Ignoring... [Complex:b5d11] Empty element is invalid [Complex:aa548] Empty element is invalid [Complex:d4a45] Empty element is invalid [Complex:a760d] Empty element is invalid